MNXR130660: cruzipain

Reaction: Benzoyl-Pro-Phe-Arg + 4-nitroaniline = Benzoyl-Pro-Phe-Arg-p-nitroanilide + H2O
Not balanced or not checked.
EC numbers: 3.4.22; 3.4.22.51 (cruzipain)

The same reaction in each source database:
- SABIO-RK 11627: H2O + Benzoyl-Pro-Phe-Arg-p-nitroanilide = 4-Nitroaniline + Benzoyl-Pro-Phe-Arg
